MNXR189271: mRNA (guanine-N(7))-methyltransferase

Reaction: a 5'-(5'-triphosphoguanosine)-(nucleotide)-[mRNA] + S-adenosyl-L-methionine = S-adenosyl-L-homocysteine + a 5'-(N7-methyl 5'-triphosphoguanosine)-(ribonucleotide)-[mRNA]
Mass and charge balanced.
EC numbers: 2.1.1.56 (mRNA (guanine-N(7))-methyltransferase)

The same reaction in each source database:
- MetaCyc MRNA-GUANINE-N7--METHYLTRANSFERASE-RXN: S-adenosyl-L-methionine + a 5'-(5'-triphosphoguanosine)-(nucleotide)-[mRNA] => S-adenosyl-L-homocysteine + a 5'-(N7-methyl 5'-triphosphoguanosine)-(ribonucleotide)-[mRNA]
